Mechanisms by which capsaicin treat NSCLC involve modulation of the ERCC1 enzyme in the NER pathway
Utilization of natural products in diverse pathogeneses of diseases associated with single or double DNA strand damage repair. Jiali Liang, et al. Chin Med. 2025;20(NA). PMC11974029, F2

Mechanisms by which capsaicin treat NSCLC involve modulation of the ERCC1 enzyme in the NER pathway. Capsaicin effectively regulates ERCC1 expression through its binding to the transient receptor potential vanilloid subfamily 1 receptor, thereby initiating downstream signaling pathways such as MAPK and PI3K/Akt, ultimately leading to an increase in intracellular calcium ion concentration. Additionally, capsaicin inhibits ERCC1 expression by activating transcription factors including NF-κB and p53. Furthermore, capsaicin induces oxidative stress resulting in the generation of substantial amounts of free radicals and ROS, consequently causing DNA damage within cancer carcinoma

Possible Homo sapiens genes, matched automatically to the figure's text: XPC, DDB1, DDB2, TRPV1, ERCC1, PCNA
